Glycolysis in Histophilus somni (strain 2336) (Haemophilus somnus)

Class: Carbohydrate degradation

Sub-pathway: D-glyceraldehyde 3-phosphate and glycerone phosphate from D-glucose
Step 2 of 4: Glucose-6-phosphate isomerase, gene pgi (HSM_1413), UniProt B0UUD4, EC 5.3.1.9
  alpha-D-glucose 6-phosphate = beta-D-fructose 6-phosphate [RHEA:11816]
  Location: Cytoplasm
  Function: Catalyzes the reversible isomerization of glucose-6-phosphate to fructose-6-phosphate.
  Evidence for the pathway: by sequence model
Step 3 of 4: ATP-dependent 6-phosphofructokinase, gene pfkA (HSM_1786), UniProt B0UW05, EC 2.7.1.11
  beta-D-fructose 6-phosphate + ATP = beta-D-fructose 1,6-bisphosphate + ADP + H(+) [RHEA:16109]
  Cofactors: Mg(2+)
  Regulation: Allosterically activated by ADP and other diphosphonucleosides, and allosterically inhibited by phosphoenolpyruvate.
  Location: Cytoplasm
  Evidence for the pathway: by sequence model

Sub-pathway: D-glyceraldehyde 3-phosphate from glycerone phosphate
Step 1 of 1: Triosephosphate isomerase, gene tpiA (HSM_0420), UniProt B0URI5, EC 5.3.1.1
  D-glyceraldehyde 3-phosphate = dihydroxyacetone phosphate [RHEA:18585]
  Location: Cytoplasm
  Function: Involved in the gluconeogenesis. Catalyzes stereospecifically the conversion of dihydroxyacetone phosphate (DHAP) to D-glyceraldehyde-3-phosphate (G3P).
  Evidence for the pathway: by sequence model

Sub-pathway: pyruvate from D-glyceraldehyde 3-phosphate
Step 2 of 5: Phosphoglycerate kinase, gene pgk (HSM_0075), UniProt B0UV33, EC 2.7.2.3
  (2R)-3-phosphoglycerate + ATP = (2R)-3-phospho-glyceroyl phosphate + ADP [RHEA:14801]
  Location: Cytoplasm
  Evidence for the pathway: by sequence model
Step 3 of 5: 2,3-bisphosphoglycerate-dependent phosphoglycerate mutase, gene gpmA (HSM_0586), UniProt B0US27, EC 5.4.2.11
  (2R)-2-phosphoglycerate = (2R)-3-phosphoglycerate [RHEA:15901]
  Evidence for the pathway: by sequence model
Step 4 of 5: Enolase, gene eno (HSM_1613), UniProt B0UV89, EC 4.2.1.11
  (2R)-2-phosphoglycerate = phosphoenolpyruvate + H2O [RHEA:10164]
  Cofactors: Mg(2+)
  Location: Cytoplasm. Secreted. Cell surface
  Evidence for the pathway: by sequence model
